Nafamostat (INN)
KEGG drug D08240

## Properties
  Formula: C19H17N5O2
  Exact mass: 347.1382
  Mol weight: 347.37

## Efficacy
  Anticoagulant, Antifibrinolytic, Serine protease inhibitor

## Targets
  serine proteases

## Class
  Blood modifier agent
  DG01950  Antithrombotic agent
  DG02016  Hemostatics
  DG02012  Antifibrinolytic
  DG01990  Serine protease inhibitor

## Classification
  Drug groups > Blood modifier agent > DG01950  Antithrombotic agent > DG01896  Nafamostat
  Drug groups > Blood modifier agent > DG02016  Hemostatics > DG02012  Antifibrinolytic > DG01990  Serine protease inhibitor > DG01896  Nafamostat

## Comment
  Chemical structure group: DG01896
  Product (DG01896): D01670<JP>

## Cross-references
  CAS: 81525-10-2
  PubChem: 96024928
  PDB-CCD: 7RF[PDBj]
  LigandBox: D08240
  J-GLOBAL: J33.163E
